SahR regulon
Pseudomonas syringae pv. tomato str. DC3000, RegPrecise 3

Biological process: Methionine metabolism
Effector: S-adenosylhomocysteine
Regulator family: ArsR
Regulator locus tag: PSPTO0384
Regulog: SahR - Pseudomonadaceae
Regulator type: Transcription factor
Regulation mode: repressor
Size: 2 genes in 1 operons
Method: comparative genomics reconstruction; positions are relative to the first gene's start codon

Regulated operons:
Operon sahR-metK
  Site: ATATCAAAACTTTTTGATAT at -62 (score 7.2)
  sahR (PSPTO0384): Transcriptional regulator of methionine metabolism, ArsR family
  metK (PSPTO0383): S-adenosylmethionine synthetase (EC 2.5.1.6)
